FOXP1: pathway-derived functional interactions
Reactome functional interaction network. Organism: Homo sapiens.

FOXP1 is acted on by [expression control] FOXA1.
FOXP1 is functionally linked, without direction, to [same complex, shared input] KLF4, NANOG, PBX1, POU5F1, PRDM14, SALL4, SMAD2, SMAD4, SOX2, ZSCAN10.
FOXP1 is functionally linked, without direction, to [same reaction] EPAS1, NR5A1, ZIC3.